A mathematical model (Rattus)

Compartments: compartment_0000001 (size 1) GO:0005623

Species
- Ca: initial 0.000787; CHEBI:29108; KEGG C00076

Reactions
1. reaction_0000001: (nothing) => Ca
   rate = compartment_0000001 * ((-uuCa) * ICa - Ca) / tauCa

Rules and equations
- Minfs = GAMMAF(V, thetam, sigmam)
- Pinfs = GAMMAF(V, thetap, sigmap)
- Ainfs = GAMMAF(V, thetaa, sigmaa)
- IA = gA * Ainfs^3 * bbs * (V - VK)
- Iz = gZ * zzs * (V - VK)
- INa = gNa * Minfs^pms * hhs * (V - VNa)
- INaP = gNaP * Pinfs * (V - VNa)
- IKdr = gKdr * nns^pns * (V - VK)
- d(zzs)/dt = (GAMMAF(V, thetaz, sigmaz) - zzs) / tauZs
- d(bbs)/dt = (GAMMAF(V, thetab, sigmab) - bbs) / tauBs
- d(hhs)/dt = phi * (GAMMAF(V, thetah, sigmah) - hhs) / (1 + 7.5 * GAMMAF(V, t_tauh, -6))
- d(nns)/dt = phi * (GAMMAF(V, thetan, sigman) - nns) / (1 + 5 * GAMMAF(V, t_taun, -15))
- mKCa = ZFUNC(ac, Ca, pwrc)
- ICa = gCa * rrs^2 * (V - VCa)
- IKC = gKCa * mKCa * ccs * (V - VK)
- IAHP = gKAHP * qqs * (V - VK)
- d(rrs)/dt = (GAMMAF(V, thetar, sigmar) - rrs) / tauRs
- d(ccs)/dt = (GAMMAF(V, thetac, sigmac) - ccs) / tauKc
- d(qqs)/dt = (ZFUNC(aq, Ca, pwrq) - qqs) / tauq
- d(V)/dt = ((-gL) * (V - VL) - INa - INaP - IKdr - IA - Iz - ICa - IKC - IAHP + Iapp) / Cm

Functions
- GAMMAF(VV, theta, sigma) = 1 / (1 + exp((-(VV - theta)) / sigma))
- ZFUNC(AA, CA, zz) = 1 / (1 + AA^zz / CA^zz)

Parameters
Cm = 1; pms = 3; pns = 4; VNa = 55; t_tauh = -40.5; t_taun = -27; thetaa = -50; sigmaa = 20; thetab = -80; sigmab = -6; tauBs = 15; sigmam = 9.5
sigmah = -7; sigman = 10; sigmaz = 5; gNa = 35; gKdr = 6; gL = 0.05; Iapp = 1; gA = 1.4; gNaP = 0.2; gZ = 1; thetaz = -39; tauZs = 75
phi = 10; thetah = -45; thetam = -30; thetan = -35; thetap = -41; sigmap = 3; VK = -90; VL = -70; zzs = 0.0013689; bbs = 0.207565; nns = 0.0242166; hhs = 0.979199
V (VVs) = -71.962; rrs = 0.005507; ccs = 0.002486; qqs = 0; thetar = -20; VCa = 120; sigmar = 10; sigmac = 7; thetac = -30; pwrc = 1; pwrq = 4; gCa = 0.08
gKCa = 10; gKAHP = 5; tauRs = 1; aq = 2; ac = 6; tauq = 450; tauCa = 13; uuCa = 0.13; tauKc = 2

This is Golomb2006_SomaticBursting_nonzero[Ca] (BioModels BIOMD0000000119).

Organism: Rattus
Publication: PMID 16807352
Annotated as: GO:0019227, GO:0005248, GO:0005249

Model is according to the paper Contribution of Persistent Na+ Current and M-Type K+ Current to Somatic Bursting in CA1 Pyramidal Cell: Combined Experimental. This is the second model from this paper for the non-zero [Ca2+] initial value, parameters and the kinetics quations from Table2 in the paper. Figure9Aa has been reproduced by MathSBML. The original model from ModelDB. http://senselab.med.yale.edu/modeldb/